Reaction: 2 Fe(II)-[cytochrome b5] (MNXM1090125) + (11Z,14Z,17Z)-eicosatrienoyl-CoA (MNXM1363913) + O2 (MNXM735438) = 2 Fe(III)-[cytochrome b5] (MNXM1090126) + (5Z,11Z,14Z,17Z)-eicosatetraenoyl-CoA (MNXM13596) + 2 H2O (WATER)
Not balanced or not checked.
Compounds:
- Fe(II)-[cytochrome b5] (MNXM1090125; rheaG:10438)
- (11Z,14Z,17Z)-eicosatrienoyl-CoA (MNXM1363913; chebi:74328), C41H64N7O17P3S, charge -4, SMILES CC/C=C\C/C=C\C/C=C\CCCCCCCCCC(=O)SCCNC(=O)CCNC(=O)[C@H](O)C(C)(C)COP(=O)([O-])OP(=O)([O-])OC[C@H]1O[C@@H](N2C=NC3=C2N=CN=C3N)[C@H](O)[C@@H]1OP(=O)([O-])[O-]
- O2 (MNXM735438; chebi:15379), O2, charge 0, SMILES O=O
- Fe(III)-[cytochrome b5] (MNXM1090126; rheaG:10439)
- (5Z,11Z,14Z,17Z)-eicosatetraenoyl-CoA (MNXM13596; chebi:78664), C41H62N7O17P3S, charge -4, SMILES CC/C=C\C/C=C\C/C=C\CCCC/C=C\CCCC(=O)SCCNC(=O)CCNC(=O)[C@H](O)C(C)(C)COP(=O)([O-])OP(=O)([O-])OC[C@H]1O[C@@H](N2C=NC3=C2N=CN=C3N)[C@H](O)[C@@H]1OP(=O)([O-])[O-]
- H2O (WATER; mnx:WATER), H2O, charge 0, SMILES [H]O[H]

The same reaction in each source database:
- Rhea: (11Z,14Z,17Z)-eicosatrienoyl-CoA + 2 Fe(II)-[cytochrome b5] + O2 + 2 H(+) = (5Z,11Z,14Z,17Z)-eicosatetraenoyl-CoA + 2 Fe(III)-[cytochrome b5] + 2 H2O

Names: acyl-CoA 5-desaturase
EC numbers: 1.14.19.37 (acyl-CoA 5-desaturase)
Source identifiers: Rhea 46528
MetaNetX MNXR168895
